MNXR179747: R_REner01_p

Reaction: 8 hn + 3 ADP + 2 NADP(+) + 3 phosphate + 2 H2O = 3 ATP + O2 + 2 NADPH
Not balanced or not checked.
Compounds:
- hn (MNXM162292; keggC:C00205)
- ADP (MNXM40333; chebi:456216), C10H12N5O10P2, charge -3, SMILES NC1=NC=NC2=C1N=CN2[C@@H]1O[C@H](COP(=O)([O-])OP(=O)([O-])[O-])[C@@H](O)[C@H]1O
- NADP(+) (MNXM5; chebi:58349), C21H25N7O17P3, charge -3, SMILES NC(=O)C1=CC=C[N+]([C@@H]2O[C@H](COP(=O)([O-])OP(=O)([O-])OC[C@H]3O[C@@H](N4C=NC5=C4N=CN=C5N)[C@H](OP(=O)([O-])[O-])[C@@H]3O)[C@@H](O)[C@H]2O)=C1
- phosphate (MNXM9; chebi:43474), HO4P, charge -2, SMILES [H]OP(=O)([O-])[O-]
- H2O (WATER; mnx:WATER), H2O, charge 0, SMILES [H]O[H]
- ATP (MNXM3; chebi:30616), C10H12N5O13P3, charge -4, SMILES NC1=NC=NC2=C1N=CN2[C@@H]1O[C@H](COP(=O)([O-])OP(=O)([O-])OP(=O)([O-])[O-])[C@@H](O)[C@H]1O
- O2 (MNXM735438; chebi:15379), O2, charge 0, SMILES O=O
- NADPH (MNXM738702; chebi:57783), C21H26N7O17P3, charge -4, SMILES NC(=O)C1=CN([C@@H]2O[C@H](COP(=O)([O-])OP(=O)([O-])OC[C@H]3O[C@@H](N4C=NC5=C4N=CN=C5N)[C@H](OP(=O)([O-])[O-])[C@@H]3O)[C@@H](O)[C@H]2O)C=CC1

The same reaction in each source database:
- ModelSEED rxn31320 (R_REner01_p): 2 H2O + 2 NADP + 3 ADP + 3 Phosphate + 8 hn = 3 ATP + 2 NADPH + O2 + 2 H+
